indacaterol
Homo sapiens, Comparative Toxicogenomics Database, MeSH C510790

Indacaterol results in increased activity of protein:
- ADRB2 (PMID 34601065)

Effects on cell and tissue processes:
- [indacaterol results in increased activity of ADRB2 protein] which results in increased positive regulation of CREB transcription factor activity, in HEK293 Cells (PMID 34601065)
